ICL2 (SGD:S000006210)
GO-CAM causal activity model. Organism: Saccharomyces cerevisiae S288C.

Annotated activities:
- ICL2 has methylisocitrate lyase activity [direct assay: PMID 11092862]
- ICL2 acts in propionate catabolic process [direct assay: PMID 11092862]
Other statements:
- ICL2 (located in mitochondrial matrix) [direct assay: PMID 11092862]
- ICL2 (located in mitochondrion) [high throughput direct assay: PMID 16823961]